# ATP8B1-TMEM30B (Phospholipid-transporting ATPase IC, O43520, Q3MIR4), Homo sapiens

Lipid metabolism enzyme curated in SwissLipids (SLC:000000012). Curated reactions: 1.

- H2O + ATP + 1,2-diacyl-sn-glycero-3-phospho-L-serine => ADP + 1,2-diacyl-sn-glycero-3-phospho-L-serine + H+ + phosphate [RHEA:38568]